RHOBTB3 ATPase cycle

Organism: Homo sapiens
Source: Reactome R-HSA-9706019

RHOBTB3 is a member of the Ras-like superfamily of proteins that is phylogenetically distinct from other related Ras-like families, which include, besides RHOBTB3, Rho, Miro, Ras, Ran, Arf and Rab (Boureux et al. 2007). Due to its similarity with RHOBTB1 and RHOBTB2 Rho GTPases, RHOBTB3 is sometimes classified as an atypical member of the RHO GTPase family. However, the GTPase domain of RHOBTB3 is divergent from other Ras-like superfamily members and actually displays ATPase activity (Espinosa et al. 2009). All three RHOBTBs possess other conserved domains in addition to the GTPase domain. The GTPase domain at the N terminus is followed by a proline rich region, a tandem of two BTB (broad complex, tramtrack, bric à brac) domains, and a conserved C terminal BACK (BTB and C terminal Kelch). Unlike RHOBTB1 and RHOBTB2, RHOBTB3 has a CAAX box (prenylation motif) domain (Berthold et al. 2008, Ji and Rivero 2016). RHOBTB proteins can form homo and heterodimers, but the role of dimerization in RHOBTB function is not known (Berthold et al. 2008, Ji and Rivero 2016). RHOBTB3 is ubiquitously expressed, with high levels in placenta, testis, pancreas, adrenal and salivary glands and neural and cardiac tissues (Berthold et al. 2016). RHOBTB3 is involved in CUL3-dependent protein ubiquitination (Berthold et al. 2008; Ji and Rivero 2016). RHOBTB3 is involved in retrograde transport from endosomes to the Golgi apparatus (Espinosa et al. 2009). RHOBTB3 participates in regulation of the cell cycle and in modulating the adaptive response to hypoxia (Ji and Rivero 2016). RHOBTB3 level is decreased in many tumor types and it is proposed to act as a tumor suppressor, although no pathogenic mutations have been reported (Berthold et al. 2008; Ji and Rivero 2016).
References, PMID: 27314390, 18298893, 19490898, 17035353

Parent pathway: Signaling by Rho GTPases, Miro GTPases and RHOBTB3

Steps in order:

Step 1. RHOBTB3 binds ATP
RHOBTB3 [trans-Golgi network membrane] + ATP [cytosol] -> RHOBTB3:ATP [trans-Golgi network membrane]
The GTPase domain of RHOBTB3 is considerably divergent and binds ATP instead of GTP by virtue of some critical amino acid replacements in the G4 and G5 motifs (Espinosa et al. 2009).
Where:
  RHOBTB3:ATP = complex of RHOBTB3, ATP
References, PMID: 19490898
Next: step 3, step 2

Step 2. RHOBTB3 binds interacting proteins at trans-Golgi network
RHOBTB3 interacting proteins [cytosol] + RHOBTB3:ATP [trans-Golgi network membrane] -> RHOBTB3:ATP:RHOBTB3 interacting proteins [trans-Golgi network membrane]
RHOBTB3, like other RHOBTB family members, RHOBTB1 and RHOBTB2, binds CUL3 (cullin 3) a core component of BTB:CUL3:RBX1 E3 ubiquitin ligase complexes (Berthold et al. 2008). The following proteins are substrates of RHOBTB3-dependent ubiquitin ligase complexes:
RAB9A, RAB9B (Espinosa et al. 2009)
Cyclin E1 (Lu and Pfeffer 2013)
LRRC41 (MUF1) (Schenková et al. 2012).
The following proteins bind directly to RHOBTB3 but there is no evidence that they are substrates of RHOBTB3-dependent ubiquitin ligase complexes:
HGS (HRS) (Pridgeon et al. 2009)
PLIN3 (TIP47) (Espinosa et al. 2009)
5-HT7a serotonin receptor (Matthys et al. 2012)
VHL (Zhang et al. 2015).
Where:
  RHOBTB3 interacting proteins = any of CUL3, RAB9A, RAB9B, CCNE1, LRRC41, HGS, PLIN3(2-434), HTR7, VHL
  RHOBTB3:ATP:RHOBTB3 interacting proteins = complex of RHOBTB3 interacting proteins, RHOBTB3:ATP
References, PMID: 19019082, 19490898, 24145166, 22709582, 22245496, 26215701

Step 3. RHOBTB3 hydrolyzes ATP
RHOBTB3:ATP [trans-Golgi network membrane] + H2O [cytosol] -> RHOBTB3:ADP [trans-Golgi network membrane] + Pi [cytosol]
Catalyst: RHOBTB3:ATP [trans-Golgi network membrane], ATP hydrolysis activity (active unit: RHOBTB3) (EC 3.6.1.3)
The GTPase domain of RHOBTB3 is considerably divergent and binds and hydrolyzes ATP instead of GTP by virtue of some critical amino acid replacements in the G4 and G5 motifs (Espinosa et al. 2009). Binding of Rab9 increases the ATPase activity (Espinosa et al. 2009).
Where:
  RHOBTB3:ADP = complex of ADP, RHOBTB3
References, PMID: 19490898

Genes (10): CCNE1, CUL3, HGS, HTR7, LRRC41, PLIN3, RAB9A, RAB9B, RHOBTB3, VHL